TNK2 (tyrosine kinase, non-receptor, 2)
Signalling relations curated in SPIKE. Organism: Homo sapiens.

- Downstream: TNK2 activates (+) MCF2 by phosphorylation [Kato-Stankiewicz 2001, PMID 11394904]
- Interacts with: PTPRJ [PMID 19167335]; SRSF5 (IP) [PMID 16169070]; PTPN12 [PMID 19167335]; PTPRC [PMID 19167335]; GRB2 (IP) [PMID 16189514]; SNX9 [PMID 11799118]; RPL18A (IP) [PMID 16169070]; EGFR (Y2H) [PMID 17145710, 17182860]; RASGEF1C (IP) [PMID 16169070]; VTI1B (IP) [PMID 16169070]; NCK1 (IP) [PMID 16189514]; CDC42 (IP) [PMID 16189514]; CLTC [PMID 11799118]; SEZ6 (IP) [PMID 16169070]; ARSL (IP) [PMID 16169070]; ITFG2 (Y2H) [PMID 17145710]; FYN (IP) [PMID 16713569]